PLK1
Mus musculus, iPTMnet

Note: the organism is that of the substrates

Substrates (phosphorylation sites) (3):
- Dzip1 (DAZ interacting protein 1): S210 (UniProt); PMID 27979967
- Cep55 (centrosomal protein 55): S434 (UniProt); PMID 19144319
- Tex14 (testis expressed gene 14 intercellular bridge forming factor): S431 (UniProt); PMID 22405274
